Diagrammatic representations of putative mechanisms of microRNA 375 in regulating metadherin-induced cell proliferation, cell migration, and angiogenesis in human colorectal cancer
Reduced microRNA 375 in colorectal cancer upregulates metadherin-mediated signaling. Seol-Hee Han, et al. World J Gastroenterol. 2019 Nov 28;25(44):6495-6507. PMC6886017, F6

Diagrammatic representations of putative mechanisms of microRNA 375 in regulating metadherin-induced cell proliferation, cell migration, and angiogenesis in human colorectal cancer. Decreased microRNA 375 (MIR375) expression in colorectal cancer (CRC) cells leads to upregulation of cellular metadherin (MTDH) levels. Subsequently, upregulated expression of MTDH promotes inhibition of NFKBIA and thus, NFKB1 and RELA expression is upregulated in CRC tissues and CRC cells. Upregulated MTDH expression level stimulates the BRAF-MAPK and PIK3CA-AKT signaling pathway. However, KRAS expression is unaltered by upregulation of MTDH. Consequently, downregulated MIR375 expression levels in CRC leads to upregulation of cell proliferation, cell migration, and angiogenesis. This simple hypothetical mechanism of MIR375-mediated upregulation of angiogenesis is based on the results of previous studies and our current study. MTDH: Metadherin; MIR375: MicroRNA 375; CRC: Colorectal cancer.

Automatic matches of the figure's words to Homo sapiens gene names (unchecked): KRAS, MTDH, MIR375, BRAF, PI3, NFKBIA, NFKB1, RELA, VEGFA, CTNNB1
